# The Putative Thyronine-Transporting Transthyretin (Transthyretin) Family (TC 9.B.35)

Transporter Classification Database family. Class 9: Incompletely Characterized Transport Systems; subclass 9.B: Putative transport proteins.

Transthyretin is a thyroid hormone (thyroxine) binding protein that may function in the transport of thyroxine from the blood stream to the brain across the mammalian blood brain barrier of the choroid plexus. It is most abundant in this tissue but is also found in liver and other tissues. The transthyretin precursor is also known as amyloidosis type I prealbumin. There are amylogenic transthyretin variants that may be important in Alzheimer's disease. These mammalian proteins may also bind vitamin A/retinol binding proteins. Homologues are found in birds, amphibians, worms, yeast and bacteria. An example of a bacterial homologue is the periplasmic YedX protein of E. coli (137aas; spP76341). Based on 3-D structures, two dimer pairs of the mammalian proteins are each believed to form internal channels that are the binding sites for thyroxine. Less than 1% of plasma prealbumin is believed to be involved in thyroxine transport. Numerous references are provided under Swiss Prot acc #P02767. Distant bacterial homologues have been identified (see 9.B.35.2.1). These bacterial homologues may belong to the Peptidase M14NE-CP-C_like superfamily.

The proposed transport reaction catalyzed by the transthyretin channel is:

Thyroxine (blood) (and other compounds) → Thyroxine (brain) (and other compounds)